A pathway curated in 19 organisms.

Members:
- Squalene epoxidase erg1 (EC 1.14.14.17), 2 proteins: squalene + reduced [NADPH--hemoprotein reductase] + O2 = (S)-2,3-epoxysqualene + oxidized [NADPH--hemoprotein reductase] + H2O + H(+)
- C-8 sterol isomerase erg2 (EC 5.-.-.-), 2 proteins: fecosterol = episterol
- Sterol 14-alpha demethylase CYP51A (EC 1.14.14.154), 2 proteins: a 14alpha-methyl steroid + 3 reduced [NADPH--hemoprotein reductase] + 3 O2 = a Delta(14) steroid + formate + 3 oxidized [NADPH--hemoprotein reductase] + 4 H2O + 4 H(+); a 14alpha-methyl steroid + reduced [NADPH--hemoprotein reductase] + O2 = a 14alpha-hydroxymethyl steroid + oxidized [NADPH--hemoprotein reductase] + H2O + H(+); a 14alpha-hydroxymethyl steroid + reduced [NADPH--hemoprotein reductase] + O2 = a 14alpha-formyl steroid + oxidized [NADPH--hemoprotein reductase] + 2 H2O + H(+); a 14alpha-formyl steroid + reduced [NADPH--hemoprotein reductase] + O2 = a Delta(14) steroid + formate + oxidized [NADPH--hemoprotein reductase] + H2O + 2 H(+); lanosterol + 3 reduced [NADPH--hemoprotein reductase] + 3 O2 = 4,4-dimethyl-5alpha-cholesta-8,14,24-trien-3beta-ol + formate + 3 oxidized [NADPH--hemoprotein reductase] + 4 H2O + 4 H(+); lanosterol + reduced [NADPH--hemoprotein reductase] + O2 = 32-hydroxylanosterol + oxidized [NADPH--hemoprotein reductase] + H2O + H(+); 32-hydroxylanosterol + reduced [NADPH--hemoprotein reductase] + O2 = 32-oxolanosterol + oxidized [NADPH--hemoprotein reductase] + 2 H2O + H(+); 32-oxolanosterol + reduced [NADPH--hemoprotein reductase] + O2 = 4,4-dimethyl-5alpha-cholesta-8,14,24-trien-3beta-ol + formate + oxidized [NADPH--hemoprotein reductase] + H2O + 2 H(+); eburicol + 3 reduced [NADPH--hemoprotein reductase] + 3 O2 = 14-demethyleburicol + formate + 3 oxidized [NADPH--hemoprotein reductase] + 4 H2O + 4 H(+); eburicol + reduced [NADPH--hemoprotein reductase] + O2 = 32-hydroxyeburicol + oxidized [NADPH--hemoprotein reductase] + H2O + H(+); 32-hydroxyeburicol + reduced [NADPH--hemoprotein reductase] + O2 = 32-oxoeburicol + oxidized [NADPH--hemoprotein reductase] + 2 H2O + H(+); 32-oxoeburicol + reduced [NADPH--hemoprotein reductase] + O2 = 14-demethyleburicol + formate + oxidized [NADPH--hemoprotein reductase] + H2O + 2 H(+)
- Ergosterol biosynthetic protein 28, 2 proteins
- Delta(24(24(1)))-sterol reductase (EC 1.3.1.71), 2 proteins: ergosterol + NADP(+) = ergosta-5,7,22,24(28)-tetraen-3beta-ol + NADPH + H(+)
- C-4 methylsterol oxidase ERG25 (EC 1.14.18.-), 2 proteins
- Sterol 14-alpha demethylase cyp51A (EC 1.14.14.154), 1 protein: a 14alpha-methyl steroid + 3 reduced [NADPH--hemoprotein reductase] + 3 O2 = a Delta(14) steroid + formate + 3 oxidized [NADPH--hemoprotein reductase] + 4 H2O + 4 H(+); a 14alpha-methyl steroid + reduced [NADPH--hemoprotein reductase] + O2 = a 14alpha-hydroxymethyl steroid + oxidized [NADPH--hemoprotein reductase] + H2O + H(+); a 14alpha-hydroxymethyl steroid + reduced [NADPH--hemoprotein reductase] + O2 = a 14alpha-formyl steroid + oxidized [NADPH--hemoprotein reductase] + 2 H2O + H(+); a 14alpha-formyl steroid + reduced [NADPH--hemoprotein reductase] + O2 = a Delta(14) steroid + formate + oxidized [NADPH--hemoprotein reductase] + H2O + 2 H(+); lanosterol + 3 reduced [NADPH--hemoprotein reductase] + 3 O2 = 4,4-dimethyl-5alpha-cholesta-8,14,24-trien-3beta-ol + formate + 3 oxidized [NADPH--hemoprotein reductase] + 4 H2O + 4 H(+); lanosterol + reduced [NADPH--hemoprotein reductase] + O2 = 32-hydroxylanosterol + oxidized [NADPH--hemoprotein reductase] + H2O + H(+); 32-hydroxylanosterol + reduced [NADPH--hemoprotein reductase] + O2 = 32-oxolanosterol + oxidized [NADPH--hemoprotein reductase] + 2 H2O + H(+); 32-oxolanosterol + reduced [NADPH--hemoprotein reductase] + O2 = 4,4-dimethyl-5alpha-cholesta-8,14,24-trien-3beta-ol + formate + oxidized [NADPH--hemoprotein reductase] + H2O + 2 H(+); eburicol + 3 reduced [NADPH--hemoprotein reductase] + 3 O2 = 14-demethyleburicol + formate + 3 oxidized [NADPH--hemoprotein reductase] + 4 H2O + 4 H(+); eburicol + reduced [NADPH--hemoprotein reductase] + O2 = 32-hydroxyeburicol + oxidized [NADPH--hemoprotein reductase] + H2O + H(+); 32-hydroxyeburicol + reduced [NADPH--hemoprotein reductase] + O2 = 32-oxoeburicol + oxidized [NADPH--hemoprotein reductase] + 2 H2O + H(+); 32-oxoeburicol + reduced [NADPH--hemoprotein reductase] + O2 = 14-demethyleburicol + formate + oxidized [NADPH--hemoprotein reductase] + H2O + 2 H(+)
- Sterol 14-alpha demethylase cyp51B (EC 1.14.14.154), 1 protein: a 14alpha-methyl steroid + 3 reduced [NADPH--hemoprotein reductase] + 3 O2 = a Delta(14) steroid + formate + 3 oxidized [NADPH--hemoprotein reductase] + 4 H2O + 4 H(+); a 14alpha-methyl steroid + reduced [NADPH--hemoprotein reductase] + O2 = a 14alpha-hydroxymethyl steroid + oxidized [NADPH--hemoprotein reductase] + H2O + H(+); a 14alpha-hydroxymethyl steroid + reduced [NADPH--hemoprotein reductase] + O2 = a 14alpha-formyl steroid + oxidized [NADPH--hemoprotein reductase] + 2 H2O + H(+); a 14alpha-formyl steroid + reduced [NADPH--hemoprotein reductase] + O2 = a Delta(14) steroid + formate + oxidized [NADPH--hemoprotein reductase] + H2O + 2 H(+); lanosterol + 3 reduced [NADPH--hemoprotein reductase] + 3 O2 = 4,4-dimethyl-5alpha-cholesta-8,14,24-trien-3beta-ol + formate + 3 oxidized [NADPH--hemoprotein reductase] + 4 H2O + 4 H(+); lanosterol + reduced [NADPH--hemoprotein reductase] + O2 = 32-hydroxylanosterol + oxidized [NADPH--hemoprotein reductase] + H2O + H(+); 32-hydroxylanosterol + reduced [NADPH--hemoprotein reductase] + O2 = 32-oxolanosterol + oxidized [NADPH--hemoprotein reductase] + 2 H2O + H(+); 32-oxolanosterol + reduced [NADPH--hemoprotein reductase] + O2 = 4,4-dimethyl-5alpha-cholesta-8,14,24-trien-3beta-ol + formate + oxidized [NADPH--hemoprotein reductase] + H2O + 2 H(+); eburicol + 3 reduced [NADPH--hemoprotein reductase] + 3 O2 = 14-demethyleburicol + formate + 3 oxidized [NADPH--hemoprotein reductase] + 4 H2O + 4 H(+); eburicol + reduced [NADPH--hemoprotein reductase] + O2 = 32-hydroxyeburicol + oxidized [NADPH--hemoprotein reductase] + H2O + H(+); 32-hydroxyeburicol + reduced [NADPH--hemoprotein reductase] + O2 = 32-oxoeburicol + oxidized [NADPH--hemoprotein reductase] + 2 H2O + H(+); 32-oxoeburicol + reduced [NADPH--hemoprotein reductase] + O2 = 14-demethyleburicol + formate + oxidized [NADPH--hemoprotein reductase] + H2O + 2 H(+)
- Delta(14)-sterol reductase erg24A (EC 1.3.1.-), 1 protein
- Delta(14)-sterol reductase erg24B (EC 1.3.1.-), 1 protein
- Methylsterol monooxygenase erg25A (EC 1.14.18.-), 1 protein
- Methylsterol monooxygenase erg25B (EC 1.14.18.-), 1 protein
- Sterol-4-alpha-carboxylate 3-dehydrogenase erg26, decarboxylating (EC 1.1.1.-), 1 protein
- 3-keto-steroid reductase erg27 (EC 1.1.1.-), 1 protein
- Delta(7)-sterol 5(6)-desaturase erg3B (EC 1.14.19.-), 1 protein
- Delta(24(24(1)))-sterol reductase erg4A (EC 1.3.1.71), 1 protein: ergosterol + NADP(+) = ergosta-5,7,22,24(28)-tetraen-3beta-ol + NADPH + H(+)
- Delta(24(24(1)))-sterol reductase erg4B (EC 1.3.1.71), 1 protein: ergosterol + NADP(+) = ergosta-5,7,22,24(28)-tetraen-3beta-ol + NADPH + H(+)
- C-22 sterol desaturase erg5 (EC 1.14.19.41), 1 protein: 5-dehydroepisterol + NADPH + O2 + H(+) = ergosta-5,7,22,24(28)-tetraen-3beta-ol + NADP(+) + 2 H2O
- Sterol 24-C-methyltransferase erg6 (EC 2.1.1.-), 1 protein: lanosterol + S-adenosyl-L-methionine = eburicol + S-adenosyl-L-homocysteine + H(+)
- Lanosterol synthase erg7A (EC 5.4.99.7), 1 protein: (S)-2,3-epoxysqualene = lanosterol
- Lanosterol synthase erg7B (EC 5.4.99.7), 1 protein: (S)-2,3-epoxysqualene = lanosterol
- Squalene synthase erg9 (EC 2.5.1.21), 1 protein: 2 (2E,6E)-farnesyl diphosphate + NADH + H(+) = squalene + 2 diphosphate + NAD(+); 2 (2E,6E)-farnesyl diphosphate + NADPH + H(+) = squalene + 2 diphosphate + NADP(+)
- Sterol 14-alpha demethylase CYP51C, 1 protein
- Squalene epoxidase ERG1 (EC 1.14.14.17), 1 protein: squalene + reduced [NADPH--hemoprotein reductase] + O2 = (S)-2,3-epoxysqualene + oxidized [NADPH--hemoprotein reductase] + H2O + H(+)
- C-8 sterol isomerase ERG2 (EC 5.-.-.-), 1 protein: fecosterol = episterol
- Delta(14)-sterol reductase ERG24A (EC 1.3.1.70), 1 protein: 4,4-dimethyl-5alpha-cholesta-8,24-dien-3beta-ol + NADP(+) = 4,4-dimethyl-5alpha-cholesta-8,14,24-trien-3beta-ol + NADPH + H(+)
- Delta(14)-sterol reductase ERG24B (EC 1.3.1.70), 1 protein: 4,4-dimethyl-5alpha-cholesta-8,24-dien-3beta-ol + NADP(+) = 4,4-dimethyl-5alpha-cholesta-8,14,24-trien-3beta-ol + NADPH + H(+)
- Sterol-4-alpha-carboxylate 3-dehydrogenase ERG26, decarboxylating (EC 1.1.1.-), 1 protein
- 3-keto-steroid reductase ERG27 (EC 1.1.1.-), 1 protein
- Delta(7)-sterol 5(6)-desaturase ERG3A (EC 1.14.19.20), 1 protein: episterol + 2 Fe(II)-[cytochrome b5] + O2 + 2 H(+) = 5-dehydroepisterol + 2 Fe(III)-[cytochrome b5] + 2 H2O
- Delta(7)-sterol 5(6)-desaturase ERG3B (EC 1.14.19.20), 1 protein: episterol + 2 Fe(II)-[cytochrome b5] + O2 + 2 H(+) = 5-dehydroepisterol + 2 Fe(III)-[cytochrome b5] + 2 H2O
- C-22 sterol desaturase ERG5A (EC 1.14.19.41), 1 protein: 5-dehydroepisterol + NADPH + O2 + H(+) = ergosta-5,7,22,24(28)-tetraen-3beta-ol + NADP(+) + 2 H2O
- C-22 sterol desaturase ERG5B (EC 1.14.19.41), 1 protein: 5-dehydroepisterol + NADPH + O2 + H(+) = ergosta-5,7,22,24(28)-tetraen-3beta-ol + NADP(+) + 2 H2O
- Sterol 24-C-methyltransferase ERG6B (EC 2.1.1.-), 1 protein: lanosterol + S-adenosyl-L-methionine = eburicol + S-adenosyl-L-homocysteine + H(+)
- Lanosterol synthase ERG7 (EC 5.4.99.7), 1 protein: (S)-2,3-epoxysqualene = lanosterol
- Squalene synthase ERG9 (EC 2.5.1.21), 1 protein: 2 (2E,6E)-farnesyl diphosphate + NADPH + H(+) = squalene + 2 diphosphate + NADP(+); 2 (2E,6E)-farnesyl diphosphate + NADH + H(+) = squalene + 2 diphosphate + NAD(+)
- Sterol 24-C-methyltransferase ERG6A (EC 2.1.1.-), 1 protein: lanosterol + S-adenosyl-L-methionine = eburicol + S-adenosyl-L-homocysteine + H(+)
- Lanosterol 14-alpha demethylase erg11 (EC 1.14.14.154), 1 protein: a 14alpha-methyl steroid + 3 reduced [NADPH--hemoprotein reductase] + 3 O2 = a Delta(14) steroid + formate + 3 oxidized [NADPH--hemoprotein reductase] + 4 H2O + 4 H(+); a 14alpha-methyl steroid + reduced [NADPH--hemoprotein reductase] + O2 = a 14alpha-hydroxymethyl steroid + oxidized [NADPH--hemoprotein reductase] + H2O + H(+); a 14alpha-hydroxymethyl steroid + reduced [NADPH--hemoprotein reductase] + O2 = a 14alpha-formyl steroid + oxidized [NADPH--hemoprotein reductase] + 2 H2O + H(+); a 14alpha-formyl steroid + reduced [NADPH--hemoprotein reductase] + O2 = a Delta(14) steroid + formate + oxidized [NADPH--hemoprotein reductase] + H2O + 2 H(+); lanosterol + 3 reduced [NADPH--hemoprotein reductase] + 3 O2 = 4,4-dimethyl-5alpha-cholesta-8,14,24-trien-3beta-ol + formate + 3 oxidized [NADPH--hemoprotein reductase] + 4 H2O + 4 H(+); lanosterol + reduced [NADPH--hemoprotein reductase] + O2 = 32-hydroxylanosterol + oxidized [NADPH--hemoprotein reductase] + H2O + H(+); 32-hydroxylanosterol + reduced [NADPH--hemoprotein reductase] + O2 = 32-oxolanosterol + oxidized [NADPH--hemoprotein reductase] + 2 H2O + H(+); 32-oxolanosterol + reduced [NADPH--hemoprotein reductase] + O2 = 4,4-dimethyl-5alpha-cholesta-8,14,24-trien-3beta-ol + formate + oxidized [NADPH--hemoprotein reductase] + H2O + 2 H(+); eburicol + 3 reduced [NADPH--hemoprotein reductase] + 3 O2 = 14-demethyleburicol + formate + 3 oxidized [NADPH--hemoprotein reductase] + 4 H2O + 4 H(+); eburicol + reduced [NADPH--hemoprotein reductase] + O2 = 32-hydroxyeburicol + oxidized [NADPH--hemoprotein reductase] + H2O + H(+); 32-hydroxyeburicol + reduced [NADPH--hemoprotein reductase] + O2 = 32-oxoeburicol + oxidized [NADPH--hemoprotein reductase] + 2 H2O + H(+); 32-oxoeburicol + reduced [NADPH--hemoprotein reductase] + O2 = 14-demethyleburicol + formate + oxidized [NADPH--hemoprotein reductase] + H2O + 2 H(+)
- Delta(14)-sterol reductase erg24 (EC 1.3.1.70), 1 protein: 4,4-dimethyl-5alpha-cholesta-8,24-dien-3beta-ol + NADP(+) = 4,4-dimethyl-5alpha-cholesta-8,14,24-trien-3beta-ol + NADPH + H(+)
- C-4 methylsterol oxidase erg25 (EC 1.14.18.-), 1 protein: 4,4-dimethyl-5alpha-cholesta-8,24-dien-3beta-ol + 6 Fe(II)-[cytochrome b5] + 3 O2 + 5 H(+) = 4beta-methylzymosterol-4alpha-carboxylate + 6 Fe(III)-[cytochrome b5] + 4 H2O; 4alpha-methylzymosterol + 6 Fe(II)-[cytochrome b5] + 3 O2 + 5 H(+) = 4alpha-carboxyzymosterol + 6 Fe(III)-[cytochrome b5] + 4 H2O
- Sterol-4-alpha-carboxylate 3-dehydrogenase erg26, decarboxylating (EC 1.1.1.170), 1 protein: 4beta-methylzymosterol-4alpha-carboxylate + NADP(+) = 3-dehydro-4-methylzymosterol + CO2 + NADPH
- 3-keto-steroid reductase erg27 (EC 1.1.1.270), 1 protein: 3-dehydro-4alpha-methylzymosterol + NADPH + H(+) = 4alpha-methylzymosterol + NADP(+)
- Delta(7)-sterol 5(6)-desaturase erg31 (EC 1.14.19.20), 1 protein: episterol + 2 Fe(II)-[cytochrome b5] + O2 + 2 H(+) = 5-dehydroepisterol + 2 Fe(III)-[cytochrome b5] + 2 H2O
- Delta(7)-sterol 5(6)-desaturase erg32 (EC 1.14.19.20), 1 protein: episterol + 2 Fe(II)-[cytochrome b5] + O2 + 2 H(+) = 5-dehydroepisterol + 2 Fe(III)-[cytochrome b5] + 2 H2O
- C-22 sterol desaturase ERG5 (EC 1.14.19.41), 1 protein: 5-dehydroepisterol + NADPH + O2 + H(+) = ergosta-5,7,22,24(28)-tetraen-3beta-ol + NADP(+) + 2 H2O
- Sterol 24-C-methyltransferase erg6 (EC 2.1.1.-, 2.1.1.41), 1 protein: zymosterol + S-adenosyl-L-methionine = fecosterol + S-adenosyl-L-homocysteine + H(+); lanosterol + S-adenosyl-L-methionine = eburicol + S-adenosyl-L-homocysteine + H(+)
- Lanosterol synthase erg7 (EC 5.4.99.7), 1 protein: (S)-2,3-epoxysqualene = lanosterol
- Squalene synthase (EC 2.5.1.21), 1 protein: 2 (2E,6E)-farnesyl diphosphate + NADPH + H(+) = squalene + 2 diphosphate + NADP(+); 2 (2E,6E)-farnesyl diphosphate + NADH + H(+) = squalene + 2 diphosphate + NAD(+)
- Sterol 24-C-methyltransferase erg-4 (EC 2.1.1.-), 1 protein: lanosterol + S-adenosyl-L-methionine = eburicol + S-adenosyl-L-homocysteine + H(+)

Sub-pathway: ergosterol from zymosterol
Step 1 of 5:
- Sterol 24-C-methyltransferase (EC 2.1.1.41), 9 proteins: zymosterol + S-adenosyl-L-methionine = fecosterol + S-adenosyl-L-homocysteine + H(+)
- Sterol 24-C-methyltransferase ERG6 (EC 2.1.1.41), 1 protein: zymosterol + S-adenosyl-L-methionine = fecosterol + S-adenosyl-L-homocysteine + H(+)
Step 2 of 5:
- C-8 sterol isomerase ERG2 (EC 5.-.-.-), 3 proteins: fecosterol = episterol
- C-8 sterol isomerase (EC 5.-.-.-), 3 proteins
Step 3 of 5:
- Delta(7)-sterol 5(6)-desaturase (EC 1.14.19.20), 5 proteins: a Delta(7)-sterol + 2 Fe(II)-[cytochrome b5] + O2 + 2 H(+) = a Delta(5),Delta(7)-sterol + 2 Fe(III)-[cytochrome b5] + 2 H2O
- Delta(7)-sterol 5(6)-desaturase ERG3 (EC 1.14.19.20), 2 proteins: episterol + 2 Fe(II)-[cytochrome b5] + O2 + 2 H(+) = 5-dehydroepisterol + 2 Fe(III)-[cytochrome b5] + 2 H2O
- Probable Delta(7)-sterol 5(6)-desaturase (EC 1.14.19.20), 1 protein: a Delta(7)-sterol + 2 Fe(II)-[cytochrome b5] + O2 + 2 H(+) = a Delta(5),Delta(7)-sterol + 2 Fe(III)-[cytochrome b5] + 2 H2O
Step 4 of 5:
- C-22 sterol desaturase ERG5 (EC 1.14.19.41), 2 proteins: 5-dehydroepisterol + NADPH + O2 + H(+) = ergosta-5,7,22,24(28)-tetraen-3beta-ol + NADP(+) + 2 H2O
Step 5 of 5:
- Delta(24(24(1)))-sterol reductase ERG4 (EC 1.3.1.71), 1 protein: ergosterol + NADP(+) = ergosta-5,7,22,24(28)-tetraen-3beta-ol + NADPH + H(+)
- Delta(24(24(1)))-sterol reductase (EC 1.3.1.71), 1 protein: ergosterol + NADP(+) = ergosta-5,7,22,24(28)-tetraen-3beta-ol + NADPH + H(+)

Pathway: ergosterol biosynthesis (steroid metabolism).
